Ligand: Q923L7
Organism: Mus musculus

Receptors in cell-cell communication lists:
G3X8Y8: listed by OmniPath ligrecextra; stimulation; PMID 18195069